morinidazole
Homo sapiens, Comparative Toxicogenomics Database, MeSH C547405

Effects on cell and tissue processes:
- [Ketoconazole results in decreased xenobiotic glucuronidation] which results in decreased glucuronidation of morinidazole, in Hepatocytes, Cells, Cultured (PMID 25070100)
